SynGO synapse annotation of Slc6a2
GO-CAM causal activity model. Organism: Rattus norvegicus.
Rationale: The noradrenaline/norepinephrine transporter (NET) is localized to synaptic vesicles in axon terminals. In cultured SCG neurons, NET-immunoreactivity is localized to axons. ICC demonstrated co-localiation of NET with the synaptic vesicle marker synaptophysin, indicating a presynaptic localization (Fig.10). Pre-embedding immuno-EM using an antibody directed to an intracellular epitope revealed immunoreactivity for NET along the cytoplasmic side of the plasma membrane and within the cytoplasm on synaptic vesicles (Fig.11). In the study, a rabbit polyclonal NET antisera was raised against the peptide WERVAYGITPENEHHLVAQRDVR (amino acids 585-607, peptide N585). The specificity of the antibody was validated by immunoprecipitation, immunoblot and immunohistochemistry (Fig.1). No KO-control.. Experimental description: Male Harlan Sprague-Dawley rats (100 g) were sacrificed by decapitation.... Long-Evans rat pups... Adult male Harlan Sprague-Dawley rats were anesthetized with Nembutal (50 mg/kg) and perfused intracardially...
Gene products: Slc6a2

Annotated activities:
1. activity of Slc6a2 [PMID 10753308]
   occurs in: synaptic vesicle membrane (part of cerebral cortex) [PMID 10753308]

2. activity of Slc6a2 [PMID 10753308]
   occurs in: synaptic vesicle membrane (part of superior cervical ganglion) [PMID 10753308]